Regulon: NrtR regulon
Species: Marinobacter sp. ELB17
Database: RegPrecise 3
Biological process: NAD biosynthesis
Effector: Adenosine diphosphate ribose
Regulator family: NrtR
Regulator locus tag: MELB17_12281
Regulog: NrtR - Oceanospirillales/Alteromonadales
Regulator type: Transcription factor
Regulation mode: repressor
Size: 5 genes in 2 operons
Method: comparative genomics reconstruction; positions are relative to the first gene's start codon

Regulated operons:
- nrtR. Sites: TTAGTCAATTCATTTGACGGT at -116 (score 4.5); TGTGTCAATTGATTTGACAGA at -73 (score 4.7). Genes: nrtR (MELB17_12281): Nudix-related transcriptional regulator NrtR.
- pncB-nadE-pncA-nadD. Site: TCTGTCAAATCAATTGACACA at -75 (score 4.7). Genes: pncB (MELB17_12286): Nicotinamide phosphoribosyltransferase (EC 2.4.2.12); nadE (MELB17_12291): NAD synthetase (EC 6.3.1.5); pncA (MELB17_12296): Nicotinamidase (EC 3.5.1.19); nadD (MELB17_12301): Nicotinate-nucleotide adenylyltransferase (EC 2.7.7.18) ## bacterial NadD family.
